Reaction: 2-oxoglutarate (MNXM1368744) + H(+) (MNXM1) + O2 (MNXM735438) + chloride (MNXM735978) + 12-epi-fischerindole U (MNXM746183) = CO2 (MNXM13) + succinate (MNXM25) + 12-epi-fischerindole G (MNXM746333) + H2O (WATER)
Mass and charge balanced.
Compounds:
- 2-oxoglutarate (MNXM1368744; chebi:16810), C5H4O5, charge -2, SMILES O=C([O-])CCC(=O)C(=O)[O-]
- H(+) (MNXM1; mnx:PROTON), H, charge 1, SMILES [H+]
- O2 (MNXM735438; chebi:15379), O2, charge 0, SMILES O=O
- chloride (MNXM735978; chebi:17996), Cl, charge -1, SMILES [Cl-]
- 12-epi-fischerindole U (MNXM746183; chebi:140442), C21H24N2, charge 0, SMILES [C-]#[N+][C@@H]1[C@@H]2C3=C(NC4=CC=CC=C43)C(C)(C)[C@H]2CC[C@@]1(C)C=C
- CO2 (MNXM13; chebi:16526), CO2, charge 0, SMILES O=C=O
- succinate (MNXM25; chebi:30031), C4H4O4, charge -2, SMILES O=C([O-])CCC(=O)[O-]
- 12-epi-fischerindole G (MNXM746333; chebi:141002), C21H23ClN2, charge 0, SMILES [C-]#[N+][C@@H]1[C@@H]2C3=C(NC4=CC=CC=C43)C(C)(C)[C@H]2C[C@@H](Cl)[C@@]1(C)C=C
- H2O (WATER; mnx:WATER), H2O, charge 0, SMILES [H]O[H]

The same reaction in each source database:
- KEGG: 12-epi-Fischerindole U + 2-Oxoglutarate + Oxygen + Cl- <=> 12-epi-Fischerindole G + Succinate + CO2 + H2O
- MetaCyc: 12-epi-fischerindole U + 2-oxoglutarate + dioxygen + chloride + H+ => 12-epi-fischerindole G + succinate + CO2 + H2O
- Rhea: 12-epi-fischerindole U + chloride + 2-oxoglutarate + O2 + H(+) = 12-epi-fischerindole G + succinate + CO2 + H2O

Names: 12-epi-fischerindole U,2-oxoglutarate:oxygen oxidoreductase (13-halogenating); hapalindole-type alkaloid chlorinase
EC numbers: 1.14.20.14 (hapalindole-type alkaloid chlorinase)
Source identifiers: KEGG R12166, MetaCyc RXN-19283, Rhea 56764
MetaNetX MNXR170784
